Organism: Clostridium tetani (strain Massachusetts / E88)

Sub-pathway: biotin from 7,8-diaminononanoate
Step 1 of 2: ATP-dependent dethiobiotin synthetase BioD, gene bioD (CTC_01860), UniProt Q893G4, EC 6.3.3.3
  (7R,8S)-7,8-diammoniononanoate + CO2 + ATP = (4R,5S)-dethiobiotin + ADP + phosphate + 3 H(+) [RHEA:15805]
  Cofactors: Mg(2+)
  Location: Cytoplasm
  Function: Catalyzes a mechanistically unusual reaction, the ATP-dependent insertion of CO2 between the N7 and N8 nitrogen atoms of 7,8-diaminopelargonic acid (DAPA, also called 7,8-diammoniononanoate) to form a ureido ring.
  Evidence for the pathway: by sequence model
Step 2 of 2: Biotin synthase, gene bioB (CTC_00151), UniProt Q899M1, EC 2.8.1.6
  (4R,5S)-dethiobiotin + (sulfur carrier)-SH + 2 reduced [2Fe-2S]-[ferredoxin] + 2 S-adenosyl-L-methionine = (sulfur carrier)-H + biotin + 2 5'-deoxyadenosine + 2 L-methionine + 2 oxidized [2Fe-2S]-[ferredoxin] [RHEA:22060]
  Cofactors: [4Fe-4S] cluster, [2Fe-2S] cluster
  Function: Catalyzes the conversion of dethiobiotin (DTB) to biotin by the insertion of a sulfur atom into dethiobiotin via a radical-based mechanism.
  Evidence for the pathway: by sequence model

Pathway: biotin biosynthesis (cofactor biosynthesis) in Clostridium tetani (strain Massachusetts / E88).
